Reaction: S-adenosyl-L-homocysteine (MNXM1102167) + malonyl-pantetheine-4-phosphorylserine methyl ester residue (MNXM728993) = S-adenosyl-L-methionine (MNXM1363767) + Malonyl-acyl-carrierprotein- (MNXM731940)
Not balanced or not checked.
Compounds:
- S-adenosyl-L-homocysteine (MNXM1102167; chebi:57856), C14H20N6O5S, charge 0, SMILES NC1=NC=NC2=C1N=CN2[C@@H]1O[C@H](CSCC[C@H]([NH3+])C(=O)[O-])[C@@H](O)[C@H]1O
- malonyl-pantetheine-4-phosphorylserine methyl ester residue (MNXM728993; chebi:78845), C18H29N3O11PS*2, charge -1, SMILES [*]N[C@@H](COP(=O)([O-])OCC(C)(C)[C@@H](O)C(=O)NCCC(=O)NCCSC(=O)CC(=O)OC)C([*])=O
- S-adenosyl-L-methionine (MNXM1363767; chebi:59789), C15H23N6O5S, charge 1, SMILES C[S+](CC[C@H]([NH3+])C(=O)[O-])C[C@H]1O[C@@H](N2C=NC3=C2N=CN=C3N)[C@H](O)[C@@H]1O
- Malonyl-acyl-carrierprotein- (MNXM731940; seedM:cpd11492)

The same reaction in each source database:
- ModelSEED: S-Adenosyl-L-methionine + Malonyl-acyl-carrierprotein- = S-Adenosyl-homocysteine + Malonyl-acp-methyl-ester

Names: malonyl-[acyl-carrier protein] O-methyltransferase
EC numbers: 2.1.1.197 (malonyl-[acyl-carrier protein] O-methyltransferase)
Source identifiers: ModelSEED rxn41452
MetaNetX MNXR184064
